Organism: Homo sapiens

Regulation collected from pathway and interaction resources:
Binding partners, no direction known: C22orf15 [HINT, HuRI; PMID 33961781]; [this gene product] [HINT, HuRI, IntAct; PMID 21472142, 32296183]; ZMYND19 [HuRI, IntAct; PMID 32296183]

Intercellular roles and location: intracellular

Target: KCTD21
Identifier: Q4G0X4
Protein name: BTB/POZ domain-containing protein KCTD21